Reaction: trans,octa-cis-decaprenylphospho-beta-D-ribofuranose 5-phosphate (MNXM1364645) + H2O (WATER) = trans,octa-cis-decaprenylphospho-beta-D-ribofuranose (MNXM1364647) + phosphate (MNXM9)
Mass and charge balanced.
Compounds:
- trans,octa-cis-decaprenylphospho-beta-D-ribofuranose 5-phosphate (MNXM1364645; chebi:66937), C55H89O11P2, charge -3, SMILES CC(C)=CCC/C(C)=C/CC/C(C)=C\CC/C(C)=C\CC/C(C)=C\CC/C(C)=C\CC/C(C)=C\CC/C(C)=C\CC/C(C)=C\CC/C(C)=C\COP(=O)([O-])O[C@@H]1O[C@H](COP(=O)([O-])[O-])[C@@H](O)[C@H]1O
- H2O (WATER; mnx:WATER), H2O, charge 0, SMILES [H]O[H]
- trans,octa-cis-decaprenylphospho-beta-D-ribofuranose (MNXM1364647; chebi:66881), C55H90O8P, charge -1, SMILES CC(C)=CCC/C(C)=C/CC/C(C)=C\CC/C(C)=C\CC/C(C)=C\CC/C(C)=C\CC/C(C)=C\CC/C(C)=C\CC/C(C)=C\CC/C(C)=C\COP(=O)([O-])O[C@@H]1O[C@H](CO)[C@@H](O)[C@H]1O
- phosphate (MNXM9; chebi:43474), HO4P, charge -2, SMILES [H]OP(=O)([O-])[O-]

The same reaction in each source database:
- MetaCyc: trans,octacis-decaprenylphospho-beta-D-ribofuranose 5-phosphate + H2O => trans,octacis-decaprenylphospho-beta-D-ribofuranose + phosphate
- Rhea: trans,octa-cis-decaprenylphospho-beta-D-ribofuranose 5-phosphate + H2O = trans,octa-cis-decaprenylphospho-beta-D-ribofuranose + phosphate
- ModelSEED: H2O + decaprenylphosphoryl-beta-D-5-phosphoribose = Phosphate + DPR

Names: RXN-11079.c; decaprenylphosphoryl-5-phosphoribose phosphatase
EC numbers: 3.1.3.111 (decaprenylphosphoryl-5-phosphoribose phosphatase)
Source identifiers: MetaCyc RXN-11079, Rhea 80895, ModelSEED rxn21380
MetaNetX MNXR116689
